Possible Homo sapiens genes, matched automatically to the figure's text: BMP2, SMAD2, SMAD3, RASGRP1, WNT3, PI3, EGFR

Caption: Physiopathological actions of periostin activation. (a) The ‘periostin network': in vitro data showed that periostin can be highly induced by a variety of signaling pathways; it can interact with integrins to stimulate mechanisms promoting inflammation, extracellular matrix formation, and cell phenotype changes. (b) Proposed mechanism of periostin action in renal epithelial cells following unilateral ureteral obstruction (UUO) injury: periostin is induced early in renal epithelial cells and interacts with the TGF-β signaling pathway to promote inflammation, extracellular matrix remodeling, and subsequently the progression of interstitial fibrosis.
Paper: Searching novel diagnostic markers and targets for therapy of CKD. Panos Kavvadas, et al. Kidney Int Suppl (2011). 2014 Nov;4(1):53-57. PMC4536973, F1
Pathway figure: Physiopathological actions of periostin activation
